Text mining of the figure suggests these Homo sapiens genes: CD44, VWF, CHAD, CD36, ADO, CD47

Caption: Bimodal genes highlighted in KEGG ECM-receptor interaction diagram. Nodes representing switch-like genes are colored orange; remaining genes on the MG-U74Av2 array are shown in grey, and white blocks designate genes not on the array. Genes not in the organism-specific pathway for mouse are crossed out. Genes identified as switching in skeletal muscle samples with diabetes type I and type II are labeled with "I" and "II", respectively, with arrows indicating the direction of change in the disease state (▲ is low-to-high; ▼ is high-to-low).
Paper: Switch-like genes populate cell communication pathways and are enriched for extracellular proteins. Adam Ertel, et al. BMC Genomics. 2008;9:3-3. PMC2257939, F2
Pathway figure: Bimodal genes highlighted in KEGG ECM-receptor interaction diagram
